A LINE-1 retrotransposition cycle
LINE-1 Elements in Structural Variation and Disease. Christine R. Beck, et al. Annu Rev Genomics Hum Genet. ;12:187-215. PMC4124830, F2

A LINE-1 retrotransposition cycle. A full-length L1 (light blue bar on gray chromosome) is transcribed, the L1 messenger RNA (mRNA) is exported to the cytoplasm, and translation of ORF1p ( yellow circles) and ORF2p (blue oval ) leads to ribonucleoprotein (RNP) formation. Components of the L1 RNP are transported to the nucleus, and retrotransposition occurs by target-site primed reverse transcription (TPRT). During TPRT, the L1 endonuclease (EN) nicks genomic DNA, exposing a free 3′-OH that can serve as a primer for reverse transcription of the L1 RNA. The processes of second-strand cleavage, second-strand complementary DNA (cDNA) synthesis, and completion of L1 integration require elucidation. TPRT results in the insertion of a new, often 5′-truncated L1 copy at a new genomic location ( gray bar on purple chromosome) that generally is flanked by target-site duplications (red arrows). Alu, SINE-R/VNTR/Alu (SVA), and cellular mRNAs may hijack the L1-encoded protein(s) in the cytoplasm to mediate their trans mobilization. U6 small nuclear RNA (snRNA) may be integrated with L1 during TPRT. Question marks denote steps in the retrotransposition pathway of unknown mechanism.
